Bag1 (MGI:MGI:108047)
GO-CAM causal activity model. Organism: Mus musculus.

Annotated activities:
- Bag1 acts causally upstream of or within negative regulation of apoptotic process [genetic interaction, mutant phenotype: PMID 16116448, PMID 7834747]
- Bag1 acts causally upstream of or within positive regulation of transcription by RNA polymerase II [direct assay: PMID 20516211]
- Bag1 acts causally upstream of or within negative regulation of protein phosphorylation [mutant phenotype: PMID 16116448]
- Bag1 acts causally upstream of or within protein localization to mitochondrion (occurs in motor neuron; occurs in future spinal cord; primary input Akt1) [mutant phenotype: PMID 16116448]
- Bag1 acts causally upstream of or within positive regulation of neuron apoptotic process [direct assay: PMID 20516211]
- Bag1 acts causally upstream of or within neuron differentiation [direct assay: PMID 11965493]
- Bag1 acts causally upstream of or within negative regulation of motor neuron apoptotic process [mutant phenotype: PMID 16116448]
- Bag1 acts causally upstream of or within protein localization to mitochondrion (occurs in future spinal cord; occurs in motor neuron; primary input Braf) [mutant phenotype: PMID 16116448]
- Bag1 has phosphoprotein binding; input Jun [physical interaction: PMID 20516211]
- Bag1 has protein binding; input Bad [physical interaction: PMID 16116448]
- Bag1 has protein binding; input Braf [physical interaction: PMID 16116448]
- Bag1 has protein binding; input Jun [physical interaction: PMID 20516211]
- Bag1 has protein binding; input Akt1 [physical interaction: PMID 16116448]
- Bag1 has protein binding; input Bcl2 [physical interaction: PMID 7834747]
Other statements:
- Bag1 (located in cytoplasm (part of epidermis)) [direct assay: PMID 9679980]
- Bag1 (located in cytoplasm) [direct assay: PMID 9679980]
- Bag1 (located in cytosol) [direct assay: PMID 11965493]
- Bag1 (located in nucleus (part of cartilage)) [direct assay: PMID 9679980]
- Bag1 (located in nucleus (part of neuroblast (sensu Vertebrata); part of future hindbrain)) [direct assay: PMID 11965493]
- Bag1 (located in nucleus) [direct assay: PMID 9396724]
- Bag1 (located in nucleus) [direct assay: PMID 9679980]